A human signalling or metabolic network element (an asterisk marks a variant)

## Definition
UL33 -> (GNAI,GNAO)

## Steps
(1) UL33 activates (GNAI,GNAO) (GNAI1, GNAI2, GNAI3, GNAO1).

## Perturbants
- K22782 (UL33)  UL33; Cytomegalovirus G-protein coupled receptor UL33

## Genes
- GNAI1; G protein subunit alpha i1 (GeneID 2770)
- GNAI2; G protein subunit alpha i2 (GeneID 2771)
- GNAI3; G protein subunit alpha i3 (GeneID 2773)
- GNAO1; G protein subunit alpha o1 (GeneID 2775)

Name of this network: HCMV UL33 to GNAI-AC-PKA signaling pathway
KEGG network element N00412, Homo sapiens
Type: Pathogen

## Network maps
- Chemokine signaling (nt06533)
- Human cytomegalovirus (HCMV) (nt06167)

## Pathways
- Human cytomegalovirus infection (hsa05163)

## Diseases
- Cytomegalovirus infection (H00368)

## References
- Casarosa P et al. Constitutive signaling of the human cytomegalovirus-encoded receptor UL33 differs from that of its rat cytomegalovirus homolog R33 by promiscuous activation of G proteins of the Gq, Gi, and Gs classes. J Biol Chem 278:50010-23 (2003) doi:10.1074/jbc.M306530200
- van Cleef KW et al. Cytomegalovirus-encoded homologs of G protein-coupled receptors and chemokines. J Clin Virol 35:343-8 (2006) doi:10.1016/j.jcv.2005.10.013
- Couty JP and Gershengorn MC. G-protein-coupled receptors encoded by human herpesviruses. Trends Pharmacol Sci 26:405-11 (2005) doi:10.1016/j.tips.2005.06.004
